Enzyme class EC 1.13.99.-: Oxidoreductases > Acting on single donors with incorporation of molecular oxygen (oxygenases). The oxygen incorporated need not be derived from O2 > Miscellaneous

Members:

- EC 1.13.99.1: inositol oxygenase. myo-inositol + O2 = D-glucuronate + H2O + H(+)
- EC 1.13.99.2: Transferred entry: 1.14.12.10 (benzoate 1,2-dioxygenase)
- EC 1.13.99.3: tryptophan 2'-dioxygenase. L-tryptophan + O2 + H(+) = 3-indoleglycolaldehyde + NH4(+) + CO2
- EC 1.13.99.4: Transferred entry: 1.14.12.9 (4-chlorophenylacetate 3,4-dioxygenase)
- EC 1.13.99.5: Transferred entry: 1.13.11.47 (3-hydroxy-4-oxoquinoline 2,4-dioxygenase)
